MNXR193600: 3-oxo-5alpha-steroid 4-dehydrogenase (NADP(+))

Reaction: 11beta-hydroxy-5alpha-androstanedione + NADP(+) = H(+) + 11beta-hydroxyandrost-4-ene-3,17-dione + NADPH
Mass and charge balanced.
EC numbers: 1.3.1.22 (3-oxo-5alpha-steroid 4-dehydrogenase (NADP(+)))

The same reaction in each source database:
- MetaCyc RXN-22007: 11beta-hydroxy-5alpha-androstanedione + NADP+ <= 11beta-hydroxyandrostenedione + NADPH + H+
